Heterotrimeric G protein complex (GNAI1, GNB1, GNG4)
Homo sapiens, CORUM

Synonyms: GNAI1-GNB1-GNG4 complex; G protein alpha-beta-gamma trimer; G-protein alphai1-beta1-gamma4
Functions: heterotrimeric G-protein complex; signal transduction; regulation of G protein-coupled receptor signaling pathway
Cell line: Sf9 cells
Purification: coimmunoprecipitation
Reference: PMID 25733868

Subunits (3):
- GNB1 (G protein subunit beta 1): Guanine nucleotide-binding protein G(I)/G(S)/G(T) subunit beta-1
- GNG4 (G protein subunit gamma 4): Guanine nucleotide-binding protein G(I)/G(S)/G(O) subunit gamma-4
- GNAI1 (G protein subunit alpha i1): Guanine nucleotide-binding protein G(i) subunit alpha-1
